# EXT2
Organism: Homo sapiens
Identifier: Q93063
Protein name: Exostosin-2

Regulation collected from pathway and interaction resources:
- AR (Androgen receptor) regulates transcription of EXT2 [HTRIdb; PMID 20610535]
- Binding partners, no direction known: EXT1 [BioGRID, HINT, HPRD, IntAct, SPIKE; PMID 10679296, 33961781, 35137078, 36402845, 36593275, 10639137, 16189514]; GALNT5 [HPRD, Lit-BM-17; PMID 10545594]; TRAP1 [HPRD, Lit-BM-17; PMID 10545594]

Intercellular roles and location: extracellular, intracellular, secreted, transmembrane